3,17-didehydrostemmadenine + NADPH + H2O = (16R)-deshydroxymethyl-stemmadenine + formate + NADP(+)
Rhea reaction RHEA:58528

Left side:
- 3,17-didehydrostemmadenine [intermediate I]: CHEBI:142668; formula C21H23N2O3, charge 1; SMILES C/C=C1/C[N+]2=CC[C@@H]1[C@](C=O)(C(=O)OC)c1[nH]c3ccccc3c1CC2
- NADPH [NADPH(4−)]: CHEBI:57783; formula C21H26N7O17P3, charge -4; SMILES NC(=O)C1=CN([C@@H]2O[C@H](COP(=O)([O-])OP(=O)([O-])OC[C@H]3O[C@@H](n4cnc5c(N)ncnc54)[C@H](OP(=O)([O-])[O-])[C@@H]3O)[C@@H](O)[C@H]2O)C=CC1
- H2O [water]: CHEBI:15377; formula H2O, charge 0; SMILES O
Right side:
- (16R)-deshydroxymethyl-stemmadenine [(16R)-deshydroxymethyl-stemmadenine(1+)]: CHEBI:142670; formula C20H25N2O2, charge 1; SMILES C/C=C1/C[NH+]2CCc3c([nH]c4ccccc34)[C@H](C(=O)OC)[C@H]1CC2
- formate: CHEBI:15740; formula CHO2, charge -1; SMILES O=C[O-]
- NADP(+) [NADP(3−)]: CHEBI:58349; formula C21H25N7O17P3, charge -3; SMILES NC(=O)c1ccc[n+]([C@@H]2O[C@H](COP(=O)([O-])OP(=O)([O-])OC[C@H]3O[C@@H](n4cnc5c(N)ncnc54)[C@H](OP(=O)([O-])[O-])[C@@H]3O)[C@@H](O)[C@H]2O)c1
Reaction SMILES (left to right): [H][C@@]12CC=[N+](CC/C3=C(\NC4=C3C=CC=C4)[C@@]1(C=O)C(=O)OC)C/C2=C/C.NC(=O)C1=CN([C@@H]2O[C@H](COP(=O)([O-])OP(=O)([O-])OC[C@H]3O[C@@H](N4C=NC5=C4N=CN=C5N)[C@H](OP(=O)([O-])[O-])[C@@H]3O)[C@@H](O)[C@H]2O)C=CC1.[H]O[H]>>[H][C@@]12CC[NH+](CC/C3=C(\NC4=C3C=CC=C4)[C@@H]1C(=O)OC)C/C2=C/C.[H]C(=O)[O-].NC(=O)C1=CC=C[N+]([C@@H]2O[C@H](COP(=O)([O-])OP(=O)([O-])OC[C@H]3O[C@@H](N4C=NC5=C4N=CN=C5N)[C@H](OP(=O)([O-])[O-])[C@@H]3O)[C@@H](O)[C@H]2O)=C1
Status: approved, chemically balanced.
Comment: Multi-step reaction: RHEA:58552 + RHEA:58560

Enzymes curated in Swiss-Prot (1 proteins, 1 organisms):
- Catharanthus roseus (Madagascar periwinkle) (Vinca rosea): Redox1, Protein REDOX 1 (A0A2P1GIW4; physiological direction left-to-right; experimental; PMID:29511102)

Literature: PMID:29511102
